Transcription factor: CREB3 (cAMP responsive element binding protein 3)
Species: Homo sapiens
Database: CollecTRI
Content: signed transcription factor to target gene interactions collected from curated and text-mined resources

Activated targets (4):
- CCR1 (C-C motif chemokine receptor 1): ExTRI, GEREDB; PMID 15001559, 17192849, 18587271
- CXCR4 (C-X-C motif chemokine receptor 4): ExTRI, TRRUST; PMID 20473547
- EDEM1 (ER degradation enhancing alpha-mannosidase like protein 1): GEREDB; PMID 15845366
- HERPUD1 (homocysteine inducible ER protein with ubiquitin like domain 1): GOA, SIGNOR; PMID 16940180

Targets with no sign in the literature, counted as activated by default (12):
- APOA4 (apolipoprotein A4): ExTRI; PMID 22209087
- ARF4 (ARF GTPase 4): ExTRI; PMID 22004728
- CCL15 (C-C motif chemokine ligand 15): ExTRI; PMID 17192849, 17296613
- CCR2 (C-C motif chemokine receptor 2): ExTRI; PMID 18587271
- CDKN2A (cyclin dependent kinase inhibitor 2A): HTRI; PMID 19340300
- CREB3 (cAMP responsive element binding protein 3): ExTRI; PMID 17296613
- CXCL14 (C-X-C motif chemokine ligand 14): ExTRI; PMID 18587271
- HCFC1 (host cell factor C1): ExTRI; PMID 18391022
- HP (haptoglobin): ExTRI; PMID 17296613
- IL2 (interleukin 2): ExTRI; PMID 10878360
- MET (MET proto-oncogene, receptor tyrosine kinase): ExTRI; PMID 16953230
- MMP9 (matrix metallopeptidase 9): ExTRI; PMID 22009750
